Curated model of A. baumannii ATCC 19606 (BioModels MODEL2406250008): Sulfur metabolism
Organism: Acinetobacter baumannii ATCC 19606 = CIP 70.34 = JCM 6841
14 reactions and 17 genes.

- Sulfate + ATP → Diphosphate + Adenylyl sulfate in the cytoplasm. ATP:sulfate adenylyltransferase (EC 2.7.7.4), encoded by PROKKA_00264 and PROKKA_00263.
- Adenylyl sulfate + ATP → ADP + 3'-Phosphoadenylyl sulfate in the cytoplasm. ATP:adenylylsulfate 3'-phosphotransferase (EC 2.7.1.25), no gene assigned.
- H2O + 3'-Phosphoadenylyl sulfate → Orthophosphate + Adenylyl sulfate in the cytoplasm. 3'-Phospho-5'-adenylyl sulfate 3'-phosphohydrolase (EC 3.1.3.7), encoded by PROKKA_03062.
- 3'-Phosphoadenylyl sulfate + Thioredoxin → Thioredoxin disulfide + Sulfite + Adenosine 3',5'-bisphosphate in the cytoplasm. adenosine 3',5'-bisphosphate,sulfite:oxidized-thioredoxin oxidoreductase (3'-phosphoadenosine-5'-phosphosulfate -forming) (EC 1.8.4.8), encoded by PROKKA_01818.
- Adenosine 3',5'-bisphosphate + H2O → Orthophosphate + AMP in the cytoplasm. Adenosine 3',5'-bisphosphate 3'-phosphohydrolase (EC 3.1.3.7), encoded by PROKKA_03062 or PROKKA_01537.
- Sulfite + 3 NADPH + 3 H+ → Hydrogen sulfide + 3 NADP+ + 3 H2O in the cytoplasm. hydrogen-sulfide:NADP+ oxidoreductase (EC 1.8.1.2), encoded by PROKKA_01702 or PROKKA_01794.
- O-Acetyl-L-serine + Hydrogen sulfide → L-Cysteine + Acetate in the cytoplasm. O3-acetyl-L-serine:hydrogen-sulfide 2-amino-2-carboxyethyltransferase (EC 2.5.1.47, 2.5.1.65), encoded by PROKKA_00566 or PROKKA_00932.
- O-Succinyl-L-homoserine + Hydrogen sulfide ⇌ L-Homocysteine + Succinate in the cytoplasm. O4-succinyl-L-homoserine:hydrogen sulfide S-(3-amino-3-carboxypropyl)transferase (EC 2.5.1.48, 2.5.1.-), encoded by PROKKA_02990.
- Cyanide ion + Thiosulfate ⇌ Sulfite + Thiocyanate in the cytoplasm. thiosulfate:cyanide sulfurtranserase (EC 2.8.1.1), encoded by PROKKA_01278.
- Oxygen + Reduced FMN + Alkanesulfonate ⇌ H2O + FMN + Aldehyde + Sulfite in the cytoplasm. alkanesulfonate, reduced-FMN:oxygen oxidoreductase (EC 1.14.14.5), encoded by PROKKA_01110 and PROKKA_01203.
- 2 Oxygen + 2 Reduced FMN + Dimethyl sulfone ⇌ 2 H2O + 2 FMN + Formaldehyde + Methanesulfonic acid in the cytoplasm. Dimethyl sulfone + 2 Reduced FMN + 2 Oxygen REVERSIBLE_RXN_SIGN Methanesulfonic acid + Formaldehyde + 2 FMN + 2 H2O Dimethyl sulfone + 2 Reduced FMN + 2 Oxygen, encoded by PROKKA_01204.
- Oxygen + Reduced FMN + Methanesulfonic acid ⇌ H2O + FMN + Formaldehyde + Sulfite in the cytoplasm. methanesulfonate,FMNH2:oxygen oxidoreductase (EC 1.14.14.5), encoded by PROKKA_01110 and PROKKA_01203.
- L-Serine + Acetyl-CoA → CoA + O-Acetyl-L-serine in the cytoplasm. Acetyl-CoA:L-serine O-acetyltransferase (EC 2.3.1.30), encoded by PROKKA_03214 or PROKKA_03269.
- Taurine + 2-Oxoglutarate + Oxygen → Sulfite + Aminoacetaldehyde + Succinate + CO2 in the cytoplasm. Taurine, 2-oxoglutarate:O2 oxidoreductase (sulfite-forming) (EC 1.14.11.17), encoded by PROKKA_03232.

Genes: PROKKA_03062, PROKKA_01537, PROKKA_00264, PROKKA_00263, PROKKA_03214, PROKKA_03269, PROKKA_01702, PROKKA_01794, PROKKA_00566, PROKKA_00932, PROKKA_02990, PROKKA_01278, PROKKA_01818, PROKKA_03232, PROKKA_01110, PROKKA_01203, PROKKA_01204